MNXR146919: Long-chain carboxylate:CoA ligase (AMP-forming)

Reaction: diphosphate (MNXM11) + AMP (MNXM728294) + Acyl-CoA (MNXM729261) = ATP (MNXM3) + Long-chain carboxylate (MNXM726860) + CoA (MNXM727276)
Not balanced or not checked.
EC numbers: 6.2.1.3 (long-chain-fatty-acid--CoA ligase)

The same reaction in each source database:
- ModelSEED rxn05830 (Long-chain carboxylate:CoA ligase (AMP-forming); R00390): ATP + CoA + Long-chain carboxylate = PPi + AMP + Acyl-CoA
